L-threonine biosynthesis in Thermus thermophilus (strain ATCC BAA-163 / DSM 7039 / HB27)

Class: Amino-acid biosynthesis

Sub-pathway: L-threonine from L-aspartate
Step 1 of 5: Aspartokinase, gene ask (TT_C0166), UniProt P61488, EC 2.7.2.4
  L-aspartate + ATP = 4-phospho-L-aspartate + ADP [RHEA:23776]
  Function: Catalyzes the phosphorylation of the beta-carboxyl group of aspartic acid with ATP to yield 4-phospho-L-aspartate, which is involved in the branched biosynthetic pathway leading to the biosynthesis of amino acids lysine, threonine, isoleucine and methionine.
Step 4 of 5: Homoserine kinase, gene thrB (TT_C1028), UniProt Q72IV3, EC 2.7.1.39
  L-homoserine + ATP = O-phospho-L-homoserine + ADP + H(+) [RHEA:13985]
  Location: Cytoplasm
  Function: Catalyzes the ATP-dependent phosphorylation of L-homoserine to L-homoserine phosphate.
  Evidence for the pathway: by sequence model
